EC 2.4.1.136: gallate 1-beta-glucosyltransferase

Other names: UDP-glucose--vanillate 1-glucosyltransferase
Class: Transferases (EC 2.-.-.-) > Glycosyltransferases (EC 2.4.-.-) > Hexosyltransferases (EC 2.4.1.-)
Reaction catalysed:
- 3,4,5-trihydroxybenzoate + UDP-alpha-D-glucose = 1-O-galloyl-beta-D-glucose + UDP
Rhea reactions: 3,4,5-trihydroxybenzoate + UDP-alpha-D-glucose = 1-O-galloyl-beta-D-glucose + UDP (RHEA:15249); vanillate + UDP-alpha-D-glucose = 1-O-(4-hydroxy-3-methoxybenzoyl)-beta-D-glucose + UDP (RHEA:52840); 3,4-dihydroxybenzoate + UDP-alpha-D-glucose = 1-O-(3,4-dihydroxy-benzoyl)-beta-D-glucose + UDP (RHEA:52844)
Comments:
- A number of substituted benzoic acids and, more slowly, cinnamic acids, can act as acceptors.
- Vanillin is the best acceptor investigated.

Swiss-Prot proteins (3 in 2 organisms):
- Punica granatum (Pomegranate): UGT84A23 (A0A193AUF6), UGT84A24 (A0A193AU77)
- Quercus robur (English oak): UGT84A13 (V5LLZ9)
